Rbbp7 (MGI:MGI:1194910)
Organism: Mus musculus
Type: Gene Ontology causal activity model

Annotated activities:
- Rbbp7 has RNA binding; input Pinc; occurs in mammary gland epithelial cell [physical interaction: PMID 22911650]
- Rbbp7 acts causally upstream of or within negative regulation of DNA-templated transcription [direct assay: PMID 12376095]
- Rbbp7 acts causally upstream of or within negative regulation of transcription by RNA polymerase II [direct assay: PMID 12376095]
- Rbbp7 acts causally upstream of or within chromatin remodeling [author statement supported by traceable reference: PMID 14645126]
- Rbbp7 has protein binding; input Hdac1 [physical interaction: PMID 11836251]
- Rbbp7 has protein binding; input Mta2 [physical interaction: PMID 11836251]
- Rbbp7 has protein binding; input Mta1 [physical interaction: PMID 11836251]
- Rbbp7 has protein binding; input Hdac2 [physical interaction: PMID 11836251]
- Rbbp7 has protein binding; input Sall1 [physical interaction: PMID 11836251]
- Rbbp7 has protein binding; input L3mbtl2 [physical interaction: PMID 22770845]
Other statements:
- Rbbp7 (located in nucleus) [direct assay: PMID 22770845]
- Rbbp7 (part of ESC/E(Z) complex (part of testis)) [direct assay: PMID 31451685]
- Rbbp7 (part of NuRD complex) [direct assay: PMID 14645126]